Equation: (2R)-3-phosphoglycerate + UDP-alpha-D-glucose = (2R)-2-O-(alpha-D-glucopyranosyl)-3-phospho-glycerate + UDP + H(+)
Participants:
- (2R)-3-phosphoglycerate [3-phosphonato-D-glycerate(3−)]: CHEBI:58272; formula C3H4O7P, charge -3; SMILES O=C([O-])[C@H](O)COP(=O)([O-])[O-]
- UDP-alpha-D-glucose [UDP-α-D-glucose(2−)]: CHEBI:58885; formula C15H22N2O17P2, charge -2; SMILES O=c1ccn([C@@H]2O[C@H](COP(=O)([O-])OP(=O)([O-])O[C@H]3O[C@H](CO)[C@@H](O)[C@H](O)[C@H]3O)[C@@H](O)[C@H]2O)c(=O)[nH]1
- (2R)-2-O-(alpha-D-glucopyranosyl)-3-phospho-glycerate [2-O-(α-D-glucopyranosyl)-3-O-phosphonato-D-glycerate(3−)]: CHEBI:62600; formula C9H14O12P, charge -3; SMILES O=C([O-])[C@@H](COP(=O)([O-])[O-])O[C@H]1O[C@H](CO)[C@@H](O)[C@H](O)[C@H]1O
- UDP [UDP(3−)]: CHEBI:58223; formula C9H11N2O12P2, charge -3; SMILES O=c1ccn([C@@H]2O[C@H](COP(=O)([O-])OP(=O)([O-])[O-])[C@@H](O)[C@H]2O)c(=O)[nH]1
- H(+) [hydron]: CHEBI:15378; formula H, charge 1; SMILES [H+]
Reaction SMILES (left to right): O=C([O-])[C@H](O)COP(=O)([O-])[O-].O=C1C=CN([C@@H]2O[C@H](COP(=O)([O-])OP(=O)([O-])O[C@H]3O[C@H](CO)[C@@H](O)[C@H](O)[C@H]3O)[C@@H](O)[C@H]2O)C(=O)N1>>O=C([O-])[C@@H](COP(=O)([O-])[O-])O[C@H]1O[C@H](CO)[C@@H](O)[C@H](O)[C@H]1O.O=C1C=CN([C@@H]2O[C@H](COP(=O)([O-])OP(=O)([O-])[O-])[C@@H](O)[C@H]2O)C(=O)N1.[H+]
Status: approved, chemically balanced.
Specific form of: an NDP-alpha-D-glucose + (2R)-3-phosphoglycerate = (2R)-2-O-(alpha-D-glucopyranosyl)-3-phospho-glycerate + a ribonucleoside 5'-diphosphate + H(+) (RHEA:47244)

Enzymes curated in Swiss-Prot (6 proteins, 6 organisms):
- Mycobacterium bovis (strain ATCC BAA-935 / AF2122/97): gpgS (Q7U0E1; physiological direction left-to-right; experimental; PMID:18221489)
- Mycobacterium tuberculosis (strain ATCC 25618 / H37Rv): gpgS (P9WMW9; physiological direction left-to-right; experimental; PMID:22637481)
- Mycolicibacterium paratuberculosis (strain ATCC BAA-968 / K-10) (Mycobacterium paratuberculosis): MAP_2569c (Q73WU1; physiological direction left-to-right; experimental; PMID:18667419)
- Mycolicibacterium smegmatis (strain ATCC 700084 / mc(2)155) (Mycobacterium smegmatis): gpgS (A0R2E6; physiological direction left-to-right; experimental; PMID:18221489)
- Petrotoga mobilis (strain DSM 10674 / SJ95): gpgS (A9BHI9; physiological direction left-to-right; experimental; PMID:20061481)
- Mycobacterium tuberculosis (strain CDC 1551 / Oshkosh): gpgS (P9WMW8; physiological direction left-to-right; by similarity)

Literature: PMID:6428406, PMID:18667419, PMID:18221489

Enzyme classification: EC 2.4.1.266, glucosyl-3-phosphoglycerate synthase
Cross-references: MetaCyc RXN-12041
Rhea entry RHEA:31319.
